Deleted entry
EC 3.1.4.26
Class: Hydrolases > Acting on ester bonds > Phosphoric-diester hydrolases

## Comment
- Deleted entry: exodeoxyribonuclease II

## History
- EC 3.1.4.26 created 1972, deleted 1978
